Schematic diagram of HIF-1A activation circuits and oxygen-signaling mechanisms in hypoxia
Oxygen-sensing mechanisms and the regulation of redox-responsive transcription factors in development and pathophysiology. John J Haddad. Respir Res. 2002;3(1):26-26. PMC150511, F8

Schematic diagram of HIF-1α activation circuits and oxygen-signaling mechanisms in hypoxia. The reduction of oxidized glutathione (GSSG) forms reduced glutathione (2GSH), capable of inducing HIF-1α activation. GSSG recycling to GSH is blocked by 1,3- bis-(2-chloroethyl)-1-nitrosourea (BCNU), a specific glutathione reductase inhibitor, thus increasing intracellular [GSSG], a potent inhibitor of DNA binding. In oxidative stress, γ-glutamylcysteine synthetase is transformed from the native, inactive form (nγ-GCS) to the active form (γ-GCS), which increases de novo synthesis of GSH. This pathway is blocked by L-buthionine-(S,R)-sulfoximine (BSO), an irreversible inhibitor of γ-GCS, thus affecting HIF-1α activation. Reactive oxygen species (ROS), derived from oxygen metabolites (ROOH), tend to block the activation of HIF-1α. N-acetyl-L-cysteine (NAC), an antioxidant, releases this inhibitory effect by scavenging ROS. NAC, in addition, is a major precursor of GSH, a thiol antioxidant, thereby elevating [GSH] (↑GSH) and inducing HIF-1α activation. Pyrrolidine dithiocarbamate (PDTC) is an antioxidant; although it possesses ROS-scavenging properties, its ability to activate HIF-1α under reducing conditions is not established. PDTC (as a pro-oxidant), like other dithiocarbamates, lowers the GSH/GSSG ratio by oxidizing GSH. The elevated [GSSG] (↑GSSG) has the potential to block HIF-1α activation. Upon HIF-1α binding to the hypoxia response element (HRE), hypoxia-responsive genes are upregulated.

Automatic matches of the figure's words to Homo sapiens gene names (unchecked): NLRP1
